15,9'-dicis-phytofluene (cpd28894) in ModelSEED biochemistry

formula C40H62, charge 0, mass 542.93

Formed in:
- 15-cis-Phytoene + Plastoquinone A <=> Plastoquinol-9 + 15,9'-dicis-phytofluene (rxn28892, EC 1.3.5.5)
Consumed in:
- Plastoquinone A + 15,9'-dicis-phytofluene <=> Plastoquinol-9 + 9,15,9'-tricis-zeta-Carotene (rxn28894, EC 1.3.5.5)